Organism: Bos taurus
Type: enzyme
EC: 3.6.5.2
General function: Involved in GTP binding
Specific function: Acts upstream of PAK1 to regulate the actin cytoskeleton, adhesion turnover and increase cell migration. Stimulates quiescent cells to reenter the cell cycle. Has no detectable GTPase activity but its high intrinsic guanine nucleotide exchange activity suggests it is constitutively GTP-bound. Plays a role in the regulation of cell morphology and cytoskeletal organization. Required in the control of cell shape (By similarity).

Associated metabolites
Magnesium

Protein: Rho-related GTP-binding protein RhoU (gene RHOU, UniProt A5D7J5, BMDBP01596)